Heterotrimeric GTP-binding protein coupled receptor signaling pathway (through G alpha i, adenylate cyclase and cAMP) ( GPCR signaling (G alpha i) ) (part 5 of 13)
Source: INOH, through Pathway Commons. Organism: Homo sapiens.
The pairs below are inferred automatically from reactions and complexes. Any citations are for those, not for the pair itself. Where INOH names a whole class, such as kinases, every member is listed, tested or not.

Network:
- Found in complexes with one another: DRD3, GDF9 [PMID 14734786].
- Found in complexes with one another: DRD3, GDNF [PMID 14734786].
- Found in complexes with one another: DRD3, GH1 [PMID 14734786].
- Found in complexes with one another: DRD3, GHRH [PMID 14734786].
- Found in complexes with one another: DRD3, GIP [PMID 14734786].
- Found in complexes with one another: DRD3, GNRH1 [PMID 14734786].
- Found in complexes with one another: DRD3, GRP [PMID 14734786].
- Found in complexes with one another: DRD3, HBEGF [PMID 14734786].
- Found in complexes with one another: DRD3, HGF [PMID 14734786].
- Found in complexes with one another: DRD3, IFNA1 [PMID 14734786].
- Found in complexes with one another: DRD3, IFNA10 [PMID 14734786].
- Found in complexes with one another: DRD3, IFNA13 [PMID 14734786].
- Found in complexes with one another: DRD3, IFNA14 [PMID 14734786].
- Found in complexes with one another: DRD3, IFNA16 [PMID 14734786].
- Found in complexes with one another: DRD3, IFNA17 [PMID 14734786].
- Found in complexes with one another: DRD3, IFNA2 [PMID 14734786].
- Found in complexes with one another: DRD3, IFNA21 [PMID 14734786].
- Found in complexes with one another: DRD3, IFNA4 [PMID 14734786].
- Found in complexes with one another: DRD3, IFNA5 [PMID 14734786].
- Found in complexes with one another: DRD3, IFNA6 [PMID 14734786].
- Found in complexes with one another: DRD3, IFNA7 [PMID 14734786].
- Found in complexes with one another: DRD3, IFNA8 [PMID 14734786].
- Found in complexes with one another: DRD3, IFNB1 [PMID 14734786].
- Found in complexes with one another: DRD3, IFNG [PMID 14734786].
- Found in complexes with one another: DRD3, IFNW1 [PMID 14734786].
- Found in complexes with one another: DRD3, IGF1 [PMID 14734786].
- Found in complexes with one another: DRD3, IGF2 [PMID 14734786].
- Found in complexes with one another: DRD3, IHH [PMID 14734786].
- Found in complexes with one another: DRD3, IL10 [PMID 14734786].
- Found in complexes with one another: DRD3, IL11 [PMID 14734786].
- Found in complexes with one another: DRD3, IL12A [PMID 14734786].
- Found in complexes with one another: DRD3, IL12B [PMID 14734786].
- Found in complexes with one another: DRD3, IL13 [PMID 14734786].
- Found in complexes with one another: DRD3, IL15 [PMID 14734786].
- Found in complexes with one another: DRD3, IL16 [PMID 14734786].
- Found in complexes with one another: DRD3, IL17A [PMID 14734786].
- Found in complexes with one another: DRD3, IL18 [PMID 14734786].
- Found in complexes with one another: DRD3, IL1A [PMID 14734786].
- Found in complexes with one another: DRD3, IL1B [PMID 14734786].
- Found in complexes with one another: DRD3, IL3 [PMID 14734786].
- Found in complexes with one another: DRD3, IL4 [PMID 14734786].
- Found in complexes with one another: DRD3, IL5 [PMID 14734786].
- Found in complexes with one another: DRD3, IL6 [PMID 14734786].
- Found in complexes with one another: DRD3, IL7 [PMID 14734786].
- Found in complexes with one another: DRD3, IL9 [PMID 14734786].
- Found in complexes with one another: DRD3, INHA [PMID 14734786].
- Found in complexes with one another: DRD3, INHBA [PMID 14734786].
- Found in complexes with one another: DRD3, INHBB [PMID 14734786].
- Found in complexes with one another: DRD3, INHBC [PMID 14734786].
- Found in complexes with one another: DRD3, INHBE [PMID 14734786].
- Found in complexes with one another: DRD3, INS [PMID 14734786].
- Found in complexes with one another: DRD3, JAG1 [PMID 14734786].
- Found in complexes with one another: DRD3, JAG2 [PMID 14734786].
- Found in complexes with one another: DRD3, KITLG [PMID 14734786].
- Found in complexes with one another: DRD3, KNG1 [PMID 14734786].
- Found in complexes with one another: DRD3, LEP [PMID 14734786].
- Found in complexes with one another: DRD3, LHB [PMID 14734786].
- Found in complexes with one another: DRD3, LIF [PMID 14734786].
- Found in complexes with one another: DRD3, LTA [PMID 14734786].
- Found in complexes with one another: DRD3, MLN [PMID 14734786].
- Found in complexes with one another: DRD3, MSTN [PMID 14734786].
- Found in complexes with one another: DRD3, NDP [PMID 14734786].
- Found in complexes with one another: DRD3, NGF [PMID 14734786].
- Found in complexes with one another: DRD3, NODAL [PMID 14734786].
- Found in complexes with one another: DRD3, NPPA [PMID 14734786].
- Found in complexes with one another: DRD3, NPY [PMID 14734786].
- Found in complexes with one another: DRD3, NRG1 [PMID 14734786].
- Found in complexes with one another: DRD3, NRG2 [PMID 14734786].
- Found in complexes with one another: DRD3, NRG3 [PMID 14734786].
- Found in complexes with one another: DRD3, NRG4 [PMID 14734786].
- Found in complexes with one another: DRD3, NTF3 [PMID 14734786].
- Found in complexes with one another: DRD3, NTF4 [PMID 14734786].
- Found in complexes with one another: DRD3, OXT [PMID 14734786].
- Found in complexes with one another: DRD3, PDGFA [PMID 14734786].
- Found in complexes with one another: DRD3, PDGFB [PMID 14734786].
- Found in complexes with one another: DRD3, POMC [PMID 14734786].
- Found in complexes with one another: DRD3, PPY [PMID 14734786].
- Found in complexes with one another: DRD3, PRL [PMID 14734786].
- Found in complexes with one another: DRD3, PRLH [PMID 14734786].
- Found in complexes with one another: DRD3, PYY [PMID 14734786].
- Found in complexes with one another: DRD3, SCT [PMID 14734786].
- Found in complexes with one another: DRD3, SHH [PMID 14734786].
- Found in complexes with one another: DRD3, SST [PMID 14734786].
- Found in complexes with one another: DRD3, TAC1 [PMID 14734786].
- Found in complexes with one another: DRD3, TAC3 [PMID 14734786].
- Found in complexes with one another: DRD3, TGFA [PMID 14734786].
- Found in complexes with one another: DRD3, TGFB1 [PMID 14734786].
- Found in complexes with one another: DRD3, TGFB2 [PMID 14734786].
- Found in complexes with one another: DRD3, TGFB3 [PMID 14734786].
- Found in complexes with one another: DRD3, THPO [PMID 14734786].
- Found in complexes with one another: DRD3, TNF [PMID 14734786].
- Found in complexes with one another: DRD3, TNFSF10 [PMID 14734786].
- Found in complexes with one another: DRD3, TRH [PMID 14734786].
- Found in complexes with one another: DRD3, TSHB [PMID 14734786].
- Found in complexes with one another: DRD3, TXLNA [PMID 14734786].
- Found in complexes with one another: DRD3, VEGFA [PMID 14734786].
- Found in complexes with one another: DRD3, VEGFB [PMID 14734786].
- Found in complexes with one another: DRD3, VEGFC [PMID 14734786].
- Found in complexes with one another: DRD3, VEGFD [PMID 14734786].
- Found in complexes with one another: DRD3, VIP [PMID 14734786].
- Found in complexes with one another: DRD3, WNT1 [PMID 14734786].
- Found in complexes with one another: DRD3, WNT10A [PMID 14734786].
- Found in complexes with one another: DRD3, WNT10B [PMID 14734786].
- Found in complexes with one another: DRD3, WNT11 [PMID 14734786].
- Found in complexes with one another: DRD3, WNT16 [PMID 14734786].
- Found in complexes with one another: DRD3, WNT2 [PMID 14734786].
- Found in complexes with one another: DRD3, WNT2B [PMID 14734786].
- Found in complexes with one another: DRD3, WNT3 [PMID 14734786].
- Found in complexes with one another: DRD3, WNT3A [PMID 14734786].
- Found in complexes with one another: DRD3, WNT4 [PMID 14734786].
- Found in complexes with one another: DRD3, WNT5A [PMID 14734786].
- Found in complexes with one another: DRD3, WNT5B [PMID 14734786].
- Found in complexes with one another: DRD3, WNT6 [PMID 14734786].
- Found in complexes with one another: DRD3, WNT7A [PMID 14734786].
- Found in complexes with one another: DRD3, WNT7B [PMID 14734786].
- Found in complexes with one another: DRD3, WNT8A [PMID 14734786].
- Found in complexes with one another: DRD3, WNT8B [PMID 14734786].
- Found in complexes with one another: DRD3, WNT9A [PMID 14734786].
- Found in complexes with one another: DRD3, WNT9B [PMID 14734786].
- Found in complexes with one another: DRD4, GNAI1, GNB3, GNGT2 [PMID 14734786].
- Found in complexes with one another: DRD4, GNAI2, GNB5 [PMID 14734786].
- Found in complexes with one another: AGT, DRD4 [PMID 14734786].
- Found in complexes with one another: AREG, DRD4 [PMID 14734786].
- Found in complexes with one another: AVP, DRD4 [PMID 14734786].
- Found in complexes with one another: BDNF, DRD4 [PMID 14734786].
- Found in complexes with one another: BMP10, DRD4 [PMID 14734786].
- Found in complexes with one another: BMP15, DRD4 [PMID 14734786].
- Found in complexes with one another: BMP2, DRD4 [PMID 14734786].
- Found in complexes with one another: BMP3, DRD4 [PMID 14734786].
- Found in complexes with one another: BMP4, DRD4 [PMID 14734786].
- Found in complexes with one another: BMP5, DRD4 [PMID 14734786].
- Found in complexes with one another: BMP6, DRD4 [PMID 14734786].
- Found in complexes with one another: BMP7, DRD4 [PMID 14734786].
- Found in complexes with one another: BMP8B, DRD4 [PMID 14734786].
- Found in complexes with one another: BTC, DRD4 [PMID 14734786].
- Found in complexes with one another: CALCA, DRD4 [PMID 14734786].
- Found in complexes with one another: CALCB, DRD4 [PMID 14734786].
- Found in complexes with one another: CCK, DRD4 [PMID 14734786].
- Found in complexes with one another: CD40LG, DRD4 [PMID 14734786].
- Found in complexes with one another: CD80, DRD4 [PMID 14734786].
- Found in complexes with one another: CD86, DRD4 [PMID 14734786].
- Found in complexes with one another: CGA, DRD4 [PMID 14734786].
- Found in complexes with one another: CRH, DRD4 [PMID 14734786].
- Found in complexes with one another: CSF2, DRD4 [PMID 14734786].
- Found in complexes with one another: CSF3, DRD4 [PMID 14734786].
- Found in complexes with one another: CXCL8, DRD4 [PMID 14734786].
- Found in complexes with one another: DBI, DRD4 [PMID 14734786].
- Found in complexes with one another: DHH, DRD4 [PMID 14734786].
- Found in complexes with one another: DLL1, DRD4 [PMID 14734786].
- Found in complexes with one another: DLL3, DRD4 [PMID 14734786].
- Found in complexes with one another: DLL4, DRD4 [PMID 14734786].
- Found in complexes with one another: DRD4, EDN1 [PMID 14734786].
- Found in complexes with one another: DRD4, EDN2 [PMID 14734786].
- Found in complexes with one another: DRD4, EDN3 [PMID 14734786].
- Found in complexes with one another: DRD4, EGF [PMID 14734786].
- Found in complexes with one another: DRD4, EPO [PMID 14734786].
- Found in complexes with one another: DRD4, EREG [PMID 14734786].
- Found in complexes with one another: DRD4, FASLG [PMID 14734786].
- Found in complexes with one another: DRD4, FGF1 [PMID 14734786].
- Found in complexes with one another: DRD4, FGF10 [PMID 14734786].
- Found in complexes with one another: DRD4, FGF11 [PMID 14734786].
- Found in complexes with one another: DRD4, FGF13 [PMID 14734786].
- Found in complexes with one another: DRD4, FGF14 [PMID 14734786].
- Found in complexes with one another: DRD4, FGF16 [PMID 14734786].
- Found in complexes with one another: DRD4, FGF17 [PMID 14734786].
- Found in complexes with one another: DRD4, FGF18 [PMID 14734786].
- Found in complexes with one another: DRD4, FGF19 [PMID 14734786].
- Found in complexes with one another: DRD4, FGF2 [PMID 14734786].
- Found in complexes with one another: DRD4, FGF20 [PMID 14734786].
- Found in complexes with one another: DRD4, FGF21 [PMID 14734786].
- Found in complexes with one another: DRD4, FGF22 [PMID 14734786].
- Found in complexes with one another: DRD4, FGF23 [PMID 14734786].
- Found in complexes with one another: DRD4, FGF3 [PMID 14734786].
- Found in complexes with one another: DRD4, FGF4 [PMID 14734786].
- Found in complexes with one another: DRD4, FGF5 [PMID 14734786].
- Found in complexes with one another: DRD4, FGF6 [PMID 14734786].
- Found in complexes with one another: DRD4, FGF7 [PMID 14734786].
- Found in complexes with one another: DRD4, FGF8 [PMID 14734786].
- Found in complexes with one another: DRD4, FGF9 [PMID 14734786].
- Found in complexes with one another: DRD4, FSHB [PMID 14734786].
- Found in complexes with one another: DRD4, GAL [PMID 14734786].
- Found in complexes with one another: DRD4, GAST [PMID 14734786].
- Found in complexes with one another: DRD4, GCG [PMID 14734786].
- Found in complexes with one another: DRD4, GDF10 [PMID 14734786].
- Found in complexes with one another: DRD4, GDF11 [PMID 14734786].
- Found in complexes with one another: DRD4, GDF2 [PMID 14734786].
- Found in complexes with one another: DRD4, GDF3 [PMID 14734786].
- Found in complexes with one another: DRD4, GDF5 [PMID 14734786].
- Found in complexes with one another: DRD4, GDF6 [PMID 14734786].
- Found in complexes with one another: DRD4, GDF7 [PMID 14734786].
- Found in complexes with one another: DRD4, GDF9 [PMID 14734786].
- Found in complexes with one another: DRD4, GDNF [PMID 14734786].
- Found in complexes with one another: DRD4, GH1 [PMID 14734786].
- Found in complexes with one another: DRD4, GHRH [PMID 14734786].
- Found in complexes with one another: DRD4, GIP [PMID 14734786].
- Found in complexes with one another: DRD4, GNRH1 [PMID 14734786].
- Found in complexes with one another: DRD4, GRP [PMID 14734786].
- Found in complexes with one another: DRD4, HBEGF [PMID 14734786].
- Found in complexes with one another: DRD4, HGF [PMID 14734786].
- Found in complexes with one another: DRD4, IFNA1 [PMID 14734786].
- Found in complexes with one another: DRD4, IFNA10 [PMID 14734786].
- Found in complexes with one another: DRD4, IFNA13 [PMID 14734786].
- Found in complexes with one another: DRD4, IFNA14 [PMID 14734786].
- Found in complexes with one another: DRD4, IFNA16 [PMID 14734786].
- Found in complexes with one another: DRD4, IFNA17 [PMID 14734786].
- Found in complexes with one another: DRD4, IFNA2 [PMID 14734786].
- Found in complexes with one another: DRD4, IFNA21 [PMID 14734786].
- Found in complexes with one another: DRD4, IFNA4 [PMID 14734786].
- Found in complexes with one another: DRD4, IFNA5 [PMID 14734786].
- Found in complexes with one another: DRD4, IFNA6 [PMID 14734786].
- Found in complexes with one another: DRD4, IFNA7 [PMID 14734786].
- Found in complexes with one another: DRD4, IFNA8 [PMID 14734786].
- Found in complexes with one another: DRD4, IFNB1 [PMID 14734786].
- Found in complexes with one another: DRD4, IFNG [PMID 14734786].
- Found in complexes with one another: DRD4, IFNW1 [PMID 14734786].
- Found in complexes with one another: DRD4, IGF1 [PMID 14734786].
- Found in complexes with one another: DRD4, IGF2 [PMID 14734786].
- Found in complexes with one another: DRD4, IHH [PMID 14734786].
- Found in complexes with one another: DRD4, IL10 [PMID 14734786].
- Found in complexes with one another: DRD4, IL11 [PMID 14734786].
- Found in complexes with one another: DRD4, IL12A [PMID 14734786].
- Found in complexes with one another: DRD4, IL12B [PMID 14734786].
- Found in complexes with one another: DRD4, IL13 [PMID 14734786].
- Found in complexes with one another: DRD4, IL15 [PMID 14734786].
- Found in complexes with one another: DRD4, IL16 [PMID 14734786].
- Found in complexes with one another: DRD4, IL17A [PMID 14734786].
- Found in complexes with one another: DRD4, IL18 [PMID 14734786].
- Found in complexes with one another: DRD4, IL1A [PMID 14734786].
- Found in complexes with one another: DRD4, IL1B [PMID 14734786].
- Found in complexes with one another: DRD4, IL3 [PMID 14734786].
- Found in complexes with one another: DRD4, IL4 [PMID 14734786].
- Found in complexes with one another: DRD4, IL5 [PMID 14734786].
- Found in complexes with one another: DRD4, IL6 [PMID 14734786].
- Found in complexes with one another: DRD4, IL7 [PMID 14734786].
- Found in complexes with one another: DRD4, IL9 [PMID 14734786].
- Found in complexes with one another: DRD4, INHA [PMID 14734786].
- Found in complexes with one another: DRD4, INHBA [PMID 14734786].
- Found in complexes with one another: DRD4, INHBB [PMID 14734786].
- Found in complexes with one another: DRD4, INHBC [PMID 14734786].
- Found in complexes with one another: DRD4, INHBE [PMID 14734786].
- Found in complexes with one another: DRD4, INS [PMID 14734786].
- Found in complexes with one another: DRD4, JAG1 [PMID 14734786].
- Found in complexes with one another: DRD4, JAG2 [PMID 14734786].
- Found in complexes with one another: DRD4, KITLG [PMID 14734786].
- Found in complexes with one another: DRD4, KNG1 [PMID 14734786].
- Found in complexes with one another: DRD4, LEP [PMID 14734786].
- Found in complexes with one another: DRD4, LHB [PMID 14734786].
- Found in complexes with one another: DRD4, LIF [PMID 14734786].
- Found in complexes with one another: DRD4, LTA [PMID 14734786].
- Found in complexes with one another: DRD4, MLN [PMID 14734786].
- Found in complexes with one another: DRD4, MSTN [PMID 14734786].
- Found in complexes with one another: DRD4, NDP [PMID 14734786].
- Found in complexes with one another: DRD4, NGF [PMID 14734786].
- Found in complexes with one another: DRD4, NODAL [PMID 14734786].
- Found in complexes with one another: DRD4, NPPA [PMID 14734786].
- Found in complexes with one another: DRD4, NPY [PMID 14734786].
- Found in complexes with one another: DRD4, NRG1 [PMID 14734786].
- Found in complexes with one another: DRD4, NRG2 [PMID 14734786].
- Found in complexes with one another: DRD4, NRG3 [PMID 14734786].
- Found in complexes with one another: DRD4, NRG4 [PMID 14734786].
- Found in complexes with one another: DRD4, NTF3 [PMID 14734786].
- Found in complexes with one another: DRD4, NTF4 [PMID 14734786].
- Found in complexes with one another: DRD4, OXT [PMID 14734786].
- Found in complexes with one another: DRD4, PDGFA [PMID 14734786].
- Found in complexes with one another: DRD4, PDGFB [PMID 14734786].
- Found in complexes with one another: DRD4, POMC [PMID 14734786].
- Found in complexes with one another: DRD4, PPY [PMID 14734786].
- Found in complexes with one another: DRD4, PRL [PMID 14734786].
- Found in complexes with one another: DRD4, PRLH [PMID 14734786].
- Found in complexes with one another: DRD4, PYY [PMID 14734786].
- Found in complexes with one another: DRD4, SCT [PMID 14734786].
- Found in complexes with one another: DRD4, SHH [PMID 14734786].
- Found in complexes with one another: DRD4, SST [PMID 14734786].
- Found in complexes with one another: DRD4, TAC1 [PMID 14734786].
- Found in complexes with one another: DRD4, TAC3 [PMID 14734786].
- Found in complexes with one another: DRD4, TGFA [PMID 14734786].
- Found in complexes with one another: DRD4, TGFB1 [PMID 14734786].
- Found in complexes with one another: DRD4, TGFB2 [PMID 14734786].
- Found in complexes with one another: DRD4, TGFB3 [PMID 14734786].
- Found in complexes with one another: DRD4, THPO [PMID 14734786].
- Found in complexes with one another: DRD4, TNF [PMID 14734786].
- Found in complexes with one another: DRD4, TNFSF10 [PMID 14734786].
- Found in complexes with one another: DRD4, TRH [PMID 14734786].
- Found in complexes with one another: DRD4, TSHB [PMID 14734786].
- Found in complexes with one another: DRD4, TXLNA [PMID 14734786].
- Found in complexes with one another: DRD4, VEGFA [PMID 14734786].
- Found in complexes with one another: DRD4, VEGFB [PMID 14734786].
- Found in complexes with one another: DRD4, VEGFC [PMID 14734786].
- Found in complexes with one another: DRD4, VEGFD [PMID 14734786].
- Found in complexes with one another: DRD4, VIP [PMID 14734786].
- Found in complexes with one another: DRD4, WNT1 [PMID 14734786].
- Found in complexes with one another: DRD4, WNT10A [PMID 14734786].
- Found in complexes with one another: DRD4, WNT10B [PMID 14734786].
- Found in complexes with one another: DRD4, WNT11 [PMID 14734786].
- Found in complexes with one another: DRD4, WNT16 [PMID 14734786].
- Found in complexes with one another: DRD4, WNT2 [PMID 14734786].
- Found in complexes with one another: DRD4, WNT2B [PMID 14734786].
- Found in complexes with one another: DRD4, WNT3 [PMID 14734786].
- Found in complexes with one another: DRD4, WNT3A [PMID 14734786].
- Found in complexes with one another: DRD4, WNT4 [PMID 14734786].
- Found in complexes with one another: DRD4, WNT5A [PMID 14734786].
- Found in complexes with one another: DRD4, WNT5B [PMID 14734786].
- Found in complexes with one another: DRD4, WNT6 [PMID 14734786].
- Found in complexes with one another: DRD4, WNT7A [PMID 14734786].
- Found in complexes with one another: DRD4, WNT7B [PMID 14734786].
- Found in complexes with one another: DRD4, WNT8A [PMID 14734786].
- Found in complexes with one another: DRD4, WNT8B [PMID 14734786].
- Found in complexes with one another: DRD4, WNT9A [PMID 14734786].
- Found in complexes with one another: DRD4, WNT9B [PMID 14734786].
- Found in complexes with one another: DRD5, GNAI1, GNB3, GNGT2 [PMID 14734786].
- Found in complexes with one another: DRD5, GNAI2, GNB5 [PMID 14734786].
- Found in complexes with one another: AGT, DRD5 [PMID 14734786].
- Found in complexes with one another: AREG, DRD5 [PMID 14734786].
- Found in complexes with one another: AVP, DRD5 [PMID 14734786].
- Found in complexes with one another: BDNF, DRD5 [PMID 14734786].
- Found in complexes with one another: BMP10, DRD5 [PMID 14734786].
- Found in complexes with one another: BMP15, DRD5 [PMID 14734786].
- Found in complexes with one another: BMP2, DRD5 [PMID 14734786].
- Found in complexes with one another: BMP3, DRD5 [PMID 14734786].
- Found in complexes with one another: BMP4, DRD5 [PMID 14734786].
- Found in complexes with one another: BMP5, DRD5 [PMID 14734786].
- Found in complexes with one another: BMP6, DRD5 [PMID 14734786].
- Found in complexes with one another: BMP7, DRD5 [PMID 14734786].
- Found in complexes with one another: BMP8B, DRD5 [PMID 14734786].
- Found in complexes with one another: BTC, DRD5 [PMID 14734786].
- Found in complexes with one another: CALCA, DRD5 [PMID 14734786].
- Found in complexes with one another: CALCB, DRD5 [PMID 14734786].
- Found in complexes with one another: CCK, DRD5 [PMID 14734786].
- Found in complexes with one another: CD40LG, DRD5 [PMID 14734786].
- Found in complexes with one another: CD80, DRD5 [PMID 14734786].
- Found in complexes with one another: CD86, DRD5 [PMID 14734786].
- Found in complexes with one another: CGA, DRD5 [PMID 14734786].
- Found in complexes with one another: CRH, DRD5 [PMID 14734786].
- Found in complexes with one another: CSF2, DRD5 [PMID 14734786].
- Found in complexes with one another: CSF3, DRD5 [PMID 14734786].
- Found in complexes with one another: CXCL8, DRD5 [PMID 14734786].
- Found in complexes with one another: DBI, DRD5 [PMID 14734786].
- Found in complexes with one another: DHH, DRD5 [PMID 14734786].
- Found in complexes with one another: DLL1, DRD5 [PMID 14734786].
- Found in complexes with one another: DLL3, DRD5 [PMID 14734786].
- Found in complexes with one another: DLL4, DRD5 [PMID 14734786].
- Found in complexes with one another: DRD5, EDN1 [PMID 14734786].
- Found in complexes with one another: DRD5, EDN2 [PMID 14734786].
- Found in complexes with one another: DRD5, EDN3 [PMID 14734786].
- Found in complexes with one another: DRD5, EGF [PMID 14734786].
- Found in complexes with one another: DRD5, EPO [PMID 14734786].
- Found in complexes with one another: DRD5, EREG [PMID 14734786].
- Found in complexes with one another: DRD5, FASLG [PMID 14734786].
- Found in complexes with one another: DRD5, FGF1 [PMID 14734786].
- Found in complexes with one another: DRD5, FGF10 [PMID 14734786].
- Found in complexes with one another: DRD5, FGF11 [PMID 14734786].
- Found in complexes with one another: DRD5, FGF13 [PMID 14734786].
- Found in complexes with one another: DRD5, FGF14 [PMID 14734786].
- Found in complexes with one another: DRD5, FGF16 [PMID 14734786].
- Found in complexes with one another: DRD5, FGF17 [PMID 14734786].
- Found in complexes with one another: DRD5, FGF18 [PMID 14734786].
- Found in complexes with one another: DRD5, FGF19 [PMID 14734786].
- Found in complexes with one another: DRD5, FGF2 [PMID 14734786].
- Found in complexes with one another: DRD5, FGF20 [PMID 14734786].
- Found in complexes with one another: DRD5, FGF21 [PMID 14734786].
- Found in complexes with one another: DRD5, FGF22 [PMID 14734786].
- Found in complexes with one another: DRD5, FGF23 [PMID 14734786].
- Found in complexes with one another: DRD5, FGF3 [PMID 14734786].
- Found in complexes with one another: DRD5, FGF4 [PMID 14734786].
- Found in complexes with one another: DRD5, FGF5 [PMID 14734786].
- Found in complexes with one another: DRD5, FGF6 [PMID 14734786].
- Found in complexes with one another: DRD5, FGF7 [PMID 14734786].
- Found in complexes with one another: DRD5, FGF8 [PMID 14734786].
- Found in complexes with one another: DRD5, FGF9 [PMID 14734786].
- Found in complexes with one another: DRD5, FSHB [PMID 14734786].
- Found in complexes with one another: DRD5, GAL [PMID 14734786].
- Found in complexes with one another: DRD5, GAST [PMID 14734786].
- Found in complexes with one another: DRD5, GCG [PMID 14734786].
- Found in complexes with one another: DRD5, GDF10 [PMID 14734786].
- Found in complexes with one another: DRD5, GDF11 [PMID 14734786].
- Found in complexes with one another: DRD5, GDF2 [PMID 14734786].
- Found in complexes with one another: DRD5, GDF3 [PMID 14734786].
- Found in complexes with one another: DRD5, GDF5 [PMID 14734786].
- Found in complexes with one another: DRD5, GDF6 [PMID 14734786].
- Found in complexes with one another: DRD5, GDF7 [PMID 14734786].
- Found in complexes with one another: DRD5, GDF9 [PMID 14734786].
- Found in complexes with one another: DRD5, GDNF [PMID 14734786].
- Found in complexes with one another: DRD5, GH1 [PMID 14734786].
- Found in complexes with one another: DRD5, GHRH [PMID 14734786].
- Found in complexes with one another: DRD5, GIP [PMID 14734786].
- Found in complexes with one another: DRD5, GNRH1 [PMID 14734786].
- Found in complexes with one another: DRD5, GRP [PMID 14734786].
- Found in complexes with one another: DRD5, HBEGF [PMID 14734786].
- Found in complexes with one another: DRD5, HGF [PMID 14734786].
- Found in complexes with one another: DRD5, IFNA1 [PMID 14734786].
- Found in complexes with one another: DRD5, IFNA10 [PMID 14734786].
- Found in complexes with one another: DRD5, IFNA13 [PMID 14734786].
- Found in complexes with one another: DRD5, IFNA14 [PMID 14734786].
- Found in complexes with one another: DRD5, IFNA16 [PMID 14734786].
- Found in complexes with one another: DRD5, IFNA17 [PMID 14734786].
- Found in complexes with one another: DRD5, IFNA2 [PMID 14734786].
- Found in complexes with one another: DRD5, IFNA21 [PMID 14734786].
- Found in complexes with one another: DRD5, IFNA4 [PMID 14734786].
- Found in complexes with one another: DRD5, IFNA5 [PMID 14734786].
- Found in complexes with one another: DRD5, IFNA6 [PMID 14734786].
- Found in complexes with one another: DRD5, IFNA7 [PMID 14734786].
- Found in complexes with one another: DRD5, IFNA8 [PMID 14734786].
- Found in complexes with one another: DRD5, IFNB1 [PMID 14734786].
- Found in complexes with one another: DRD5, IFNG [PMID 14734786].
- Found in complexes with one another: DRD5, IFNW1 [PMID 14734786].
- Found in complexes with one another: DRD5, IGF1 [PMID 14734786].
- Found in complexes with one another: DRD5, IGF2 [PMID 14734786].
- Found in complexes with one another: DRD5, IHH [PMID 14734786].
- Found in complexes with one another: DRD5, IL10 [PMID 14734786].
- Found in complexes with one another: DRD5, IL11 [PMID 14734786].
- Found in complexes with one another: DRD5, IL12A [PMID 14734786].
- Found in complexes with one another: DRD5, IL12B [PMID 14734786].
- Found in complexes with one another: DRD5, IL13 [PMID 14734786].
- Found in complexes with one another: DRD5, IL15 [PMID 14734786].
- Found in complexes with one another: DRD5, IL16 [PMID 14734786].
- Found in complexes with one another: DRD5, IL17A [PMID 14734786].
- Found in complexes with one another: DRD5, IL18 [PMID 14734786].
- Found in complexes with one another: DRD5, IL1A [PMID 14734786].
- Found in complexes with one another: DRD5, IL1B [PMID 14734786].
- Found in complexes with one another: DRD5, IL3 [PMID 14734786].
- Found in complexes with one another: DRD5, IL4 [PMID 14734786].
- Found in complexes with one another: DRD5, IL5 [PMID 14734786].
- Found in complexes with one another: DRD5, IL6 [PMID 14734786].
- Found in complexes with one another: DRD5, IL7 [PMID 14734786].
- Found in complexes with one another: DRD5, IL9 [PMID 14734786].
- Found in complexes with one another: DRD5, INHA [PMID 14734786].
- Found in complexes with one another: DRD5, INHBA [PMID 14734786].
- Found in complexes with one another: DRD5, INHBB [PMID 14734786].
- Found in complexes with one another: DRD5, INHBC [PMID 14734786].
- Found in complexes with one another: DRD5, INHBE [PMID 14734786].
- Found in complexes with one another: DRD5, INS [PMID 14734786].
- Found in complexes with one another: DRD5, JAG1 [PMID 14734786].
- Found in complexes with one another: DRD5, JAG2 [PMID 14734786].
- Found in complexes with one another: DRD5, KITLG [PMID 14734786].
- Found in complexes with one another: DRD5, KNG1 [PMID 14734786].
- Found in complexes with one another: DRD5, LEP [PMID 14734786].
- Found in complexes with one another: DRD5, LHB [PMID 14734786].
- Found in complexes with one another: DRD5, LIF [PMID 14734786].
- Found in complexes with one another: DRD5, LTA [PMID 14734786].
- Found in complexes with one another: DRD5, MLN [PMID 14734786].
- Found in complexes with one another: DRD5, MSTN [PMID 14734786].
- Found in complexes with one another: DRD5, NDP [PMID 14734786].
- Found in complexes with one another: DRD5, NGF [PMID 14734786].
- Found in complexes with one another: DRD5, NODAL [PMID 14734786].
- Found in complexes with one another: DRD5, NPPA [PMID 14734786].
- Found in complexes with one another: DRD5, NPY [PMID 14734786].
- Found in complexes with one another: DRD5, NRG1 [PMID 14734786].
- Found in complexes with one another: DRD5, NRG2 [PMID 14734786].
- Found in complexes with one another: DRD5, NRG3 [PMID 14734786].
- Found in complexes with one another: DRD5, NRG4 [PMID 14734786].
- Found in complexes with one another: DRD5, NTF3 [PMID 14734786].
- Found in complexes with one another: DRD5, NTF4 [PMID 14734786].
- Found in complexes with one another: DRD5, OXT [PMID 14734786].
- Found in complexes with one another: DRD5, PDGFA [PMID 14734786].
- Found in complexes with one another: DRD5, PDGFB [PMID 14734786].
- Found in complexes with one another: DRD5, POMC [PMID 14734786].
- Found in complexes with one another: DRD5, PPY [PMID 14734786].
- Found in complexes with one another: DRD5, PRL [PMID 14734786].